Glycerophospholipid metabolism in Moorella thermoacetica (strain ATCC 39073 / JCM 9320)

Class: Membrane lipid metabolism

Member: Glycerol-3-phosphate dehydrogenase [NAD(P)+], gene gpsA (Moth_1320), UniProt Q2RIV6, EC 1.1.1.94
  dihydroxyacetone phosphate + NADH + H(+) => sn-glycerol 3-phosphate + NAD(+) [RHEA:11092]
  dihydroxyacetone phosphate + NADPH + H(+) => sn-glycerol 3-phosphate + NADP(+) [RHEA:11096]
  Location: Cytoplasm
  Evidence for the pathway: by sequence model
